Threonine and Lysine Metabolism in Escherichia coli str. K-12 substr. MG1655
Subsystem of iAF1260, a genome-scale metabolic model of Escherichia coli str. K-12 substr. MG1655. It holds 18 reactions and 19 genes.

1. Aspartate kinase, EC 2.7.2.4
   L-Aspartate + ATP <-> 4-Phospho-L-aspartate + ADP  (cytosol)
   Genes: metL or thrA or lysC

2. Aspartate-semialdehyde dehydrogenase, EC 1.2.1.11
   L-Aspartate 4-semialdehyde + NADP+ + Phosphate <-> 4-Phospho-L-aspartate + H+ + NADPH  (cytosol)
   Genes: asd

3. L-allo-threonine dehydrogenase, EC 1.1.1.381
   L-Allo-threonine + NADP+ <-> L-2-Amino-3-oxobutanoate + H+ + NADPH  (cytosol)
   Genes: ydfG

4. L-2-amino-3-oxobutanoate decarboxylation (spontaneous), EC 1.1.1.381
   L-2-Amino-3-oxobutanoate + H+ -> Aminoacetone + CO2  (cytosol)
   Genes: none (spontaneous)

5. Homoserine dehydrogenase (NADPH), EC 1.1.1.3
   L-Homoserine + NADP+ <-> L-Aspartate 4-semialdehyde + H+ + NADPH  (cytosol)
   Genes: metL or thrA

6. Dihydrodipicolinate synthase
   L-Aspartate 4-semialdehyde + Pyruvate -> 2,3-Dihydrodipicolinate + 2 H2O + H+  (cytosol)
   Genes: dapA

7. Dihydrodipicolinate reductase (NADPH), EC 1.3.1.26
   2,3-Dihydrodipicolinate + H+ + NADPH -> NADP+ + 2,3,4,5-Tetrahydrodipicolinate  (cytosol)
   Genes: dapB

8. Tetrahydrodipicolinate succinylase, EC 2.3.1.117
   H2O + Succinyl-CoA + 2,3,4,5-Tetrahydrodipicolinate -> CoA + N-Succinyl-2-L-amino-6-oxoheptanedioate  (cytosol)
   Genes: dapD

9. Succinyldiaminopimelate transaminase, EC 2.6.1.17
   2-Oxoglutarate + N-Succinyl-LL-2,6-diaminoheptanedioate <-> L-Glutamate + N-Succinyl-2-L-amino-6-oxoheptanedioate  (cytosol)
   Genes: argD

10. Homoserine kinase, EC 2.7.1.39
   ATP + L-Homoserine -> ADP + H+ + O-Phospho-L-homoserine  (cytosol)
   Genes: thrB

11. Threonine synthase, EC 4.2.3.1
   H2O + O-Phospho-L-homoserine -> Phosphate + L-Threonine  (cytosol)
   Genes: thrC

12. Threonine aldolase, EC 4.1.2.5, 4.1.2.48
   L-Threonine -> Acetaldehyde + Glycine  (cytosol)
   Genes: ltaE or glyA

13. Phospho-L-threonine phosphatase (periplasmic), EC 3.1.3
   H2O + L-Threonine O-3-phosphate -> Phosphate + L-Threonine  (periplasm)
   Genes: aphA

14. Succinyl-diaminopimelate desuccinylase, EC 3.5.1.18
   H2O + N-Succinyl-LL-2,6-diaminoheptanedioate -> LL-2,6-Diaminoheptanedioate + Succinate  (cytosol)
   Genes: dapE

15. Diaminopimelate epimerase, EC 5.1.1.7
   LL-2,6-Diaminoheptanedioate <-> Meso-2,6-Diaminoheptanedioate  (cytosol)
   Genes: dapF

16. Diaminopimelate decarboxylase, EC 4.1.1.20
   Meso-2,6-Diaminoheptanedioate + H+ -> CO2 + L-Lysine  (cytosol)
   Genes: lysA

17. Lysine decarboxylase, EC 4.1.1.18
   H+ + L-Lysine -> 1,5-Diaminopentane + CO2  (cytosol)
   Genes: ldcC or cadA

18. L-allo-Threonine Aldolase
   L-Allo-threonine -> Acetaldehyde + Glycine  (cytosol)
   Genes: ltaE or glyA

Genes: metL, thrA, lysC, ydfG, asd, lysA, dapF, dapB, dapA, thrB, ldcC, cadA, aphA, dapE, argD, dapD, ltaE, glyA, thrC